Equation: (2E,6E)-farnesol + CTP = (2E,6E)-farnesyl phosphate + CDP + H(+)
Left side:
- (2E,6E)-farnesol [(2-trans,6-trans)-farnesol]: CHEBI:16619; formula C15H26O, charge 0; SMILES CC(C)=CCC/C(C)=C/CC/C(C)=C/CO
- CTP [CTP(4−)]: CHEBI:37563; formula C9H12N3O14P3, charge -4; SMILES Nc1ccn([C@@H]2O[C@H](COP(=O)([O-])OP(=O)([O-])OP(=O)([O-])[O-])[C@@H](O)[C@H]2O)c(=O)n1
Right side:
- (2E,6E)-farnesyl phosphate [(2E,6E)-farnesyl monophosphate(2−)]: CHEBI:88226; formula C15H25O4P, charge -2; SMILES CC(C)=CCC/C(C)=C/CC/C(C)=C/COP(=O)([O-])[O-]
- CDP [CDP(3−)]: CHEBI:58069; formula C9H12N3O11P2, charge -3; SMILES Nc1ccn([C@@H]2O[C@H](COP(=O)([O-])OP(=O)([O-])[O-])[C@@H](O)[C@H]2O)c(=O)n1
- H(+) [hydron]: CHEBI:15378; formula H, charge 1; SMILES [H+]
Reaction SMILES (left to right): CC(C)=CCC/C(C)=C/CC/C(C)=C/CO.NC1=NC(=O)N([C@@H]2O[C@H](COP(=O)([O-])OP(=O)([O-])OP(=O)([O-])[O-])[C@@H](O)[C@H]2O)C=C1>>CC(C)=CCC/C(C)=C/CC/C(C)=C/COP(=O)([O-])[O-].NC1=NC(=O)N([C@@H]2O[C@H](COP(=O)([O-])OP(=O)([O-])[O-])[C@@H](O)[C@H]2O)C=C1.[H+]
Status: approved, chemically balanced.

Enzymes curated in Swiss-Prot (1 proteins, 1 organisms):
- Arabidopsis thaliana (Mouse-ear cress): FOLK (Q67ZM7; physiological direction left-to-right; experimental; PMID:21395888)

Literature: PMID:9606952, PMID:21395888

Enzyme classification: EC 2.7.1.216, farnesol kinase
Cross-references: MetaCyc RXN-11625; KEGG R09849
Rhea entry RHEA:51680.
